aspartate carbamoyltransferase

Organism: Escherichia coli K-12

Subunits:
Aspartate carbamoyltransferase regulatory chain (pyrI, UniProt P0A7F3), 6 copies. Involved in 'de novo' pyrimidine base biosynthetic process. Involved in allosteric regulation of aspartate carbamoyltransferase.
Aspartate carbamoyltransferase catalytic chain (pyrB, UniProt P0A786), 6 copies, EC 2.1.3.2. Involved in carboxyl- or carbamoyltransferase activity. Carbamoyl phosphate + L-aspartate = phosphate + N-carbamoyl-L-aspartate.

Reactions catalysed:
L-Aspartic acid => N-carbamoyl-L-aspartate